general
Organism: Homo sapiens
Source: TFcensus, tissue

Members (161):
1. ARNT, ATF6, BMAL1, BMP2, CAMTA2, CASZ1, CDC5L, CEBPB, CIC, CIZ1, CLOCK, CREB3L1, CREBZF, CXXC1, DDIT3, DMTF1, E4F1, ELF2, ELK1, ERF, ESRRA, ETV2, ETV7, EVX1, FOXH1, FOXJ1, FOXJ2, FOXJ3, FOXO4, GABPB1, GLI2, GLI3, HMX1, HOXA4, HOXB3, HOXC13, HOXC4, HOXC8, HSF2, HSF4, ID2, IKZF1, IRF9, JUNB, KLF12, MAZ, MGA, MLXIPL, MNT, MXD3
2. MYBL2, MYC, MYT1, NFATC4, NFE2L1, NFE2L2, NFYB, NKRF, NR1D1, NR2E3, ONECUT2, PATZ1, PAX5, PHB2, PITX2, POU2F2, POU3F2, POU6F1, PPARA, PRDM4, PRDM9, PREB, PRRX2, RCOR3, RELA, RERE, REST, RXRB, SMAD1, SMAD5, SNAI1, SOX15, SRF, STAT3, TBX1, TCF20, TCF25, TCF3, TCF7L1, TFAP4, TOE1, TRPS1, TSC22D1, TSHZ2, TUB, UBTF, USF2, YY1, ZBTB11, ZBTB17
3. ZBTB22, ZBTB33, ZBTB40, ZBTB7A, ZFP64, ZFX, ZHX3, ZKSCAN3, ZNF117, ZNF14, ZNF146, ZNF181, ZNF189, ZNF195, ZNF207, ZNF212, ZNF219, ZNF222, ZNF236, ZNF24, ZNF248, ZNF277, ZNF282, ZNF32, ZNF329, ZNF350, ZNF384, ZNF415, ZNF419, ZNF426, ZNF44, ZNF442, ZNF444, ZNF468, ZNF506, ZNF518A, ZNF544, ZNF551, ZNF552, ZNF562, ZNF573, ZNF574, ZNF580, ZNF584, ZNF592, ZNF611, ZNF629, ZNF639, ZNF646, ZNF665
4. ZNF669, ZNF672, ZNF675, ZNF692, ZNF750, ZNF76, ZNF80, ZNF85, ZNF93, ZSCAN12, ZXDC